Molecular mechanism of senescence
Cellular senescence and tumor suppressor gene p16. Hani Rayess, et al. Int J Cancer. ;130(8):1715-1725. PMC3288293, F1

Molecular mechanism of senescence. Induction of reactive oxygen species (ROS) induces mitochondrial breakdown as well as double stranded breaks. Activation of p16 and p53 induce growth arrest at G1/S and activation of NFkB leads to increased expression of cytokines and chemokines. Telomere shortening involved in aging or under stress conditions could result in double stranded breaks. ROS production as well as aging induced stress responses could be blocked by sirtuins, NAD dependent protein deacetylases []. Aggregates and crystals of denatured proteins (as in β amyloid crystals in Alzeimer’s disease) are visualized in the endoplasmic reticulum. Lipofuscin (Lf), a brown pigment consisting of insoluble membrane free protein aggregates, formed due to ROS and stress inhibits normal autophagy as well as proteosomal pathway of protein recycling machinery. Calorie restriction (CR) and sirtuins (SIRT) inhibit the effects of ROS and senescence. Activation Inhibition

Text mining of the figure suggests these Homo sapiens genes: IL6, SIRT3, SIRT1
